UMP biosynthesis via de novo pathway in Acinetobacter baumannii (strain AYE)

Class: Pyrimidine metabolism

Sub-pathway: (S)-dihydroorotate from bicarbonate
Step 2 of 3: Aspartate carbamoyltransferase catalytic subunit, gene pyrB (ABAYE2578), UniProt B0VAL3, EC 2.1.3.2
  carbamoyl phosphate + L-aspartate = N-carbamoyl-L-aspartate + phosphate + H(+) [RHEA:20013]
  Evidence for the pathway: by sequence model
Step 3 of 3: Dihydroorotase, gene pyrC (ABAYE2646), UniProt B0VAC1, EC 3.5.2.3
  (S)-dihydroorotate + H2O = N-carbamoyl-L-aspartate + H(+) [RHEA:24296]
  Cofactors: Zn(2+)
  Function: Catalyzes the reversible cyclization of carbamoyl aspartate to dihydroorotate.
  Evidence for the pathway: by sequence model

Sub-pathway: orotate from (S)-dihydroorotate (quinone route)
Step 1 of 1: Dihydroorotate dehydrogenase (quinone), gene pyrD (ABAYE1278), UniProt B0V824, EC 1.3.5.2
  (S)-dihydroorotate + a quinone = orotate + a quinol [RHEA:30187]
  Cofactors: FMN
  Location: Cell membrane; Peripheral membrane protein
  Evidence for the pathway: by sequence model

Sub-pathway: UMP from orotate
Step 2 of 2: Orotidine 5'-phosphate decarboxylase, gene pyrF (ABAYE2058), UniProt B0VD17, EC 4.1.1.23
  orotidine 5'-phosphate + H(+) = UMP + CO2 [RHEA:11596]
  Function: Catalyzes the decarboxylation of orotidine 5'-monophosphate (OMP) to uridine 5'-monophosphate (UMP).
  Evidence for the pathway: by sequence model
